ankyrin-2
KEGG ortholog K09255
Symbol: ANK2, ANKB

[Pathways]
IgSF CAM signaling (map04517)
Toll and Imd signaling pathway (map04624)
Cytoskeleton in muscle cells (map04820)
Proteoglycans in cancer (map05205)

[Diseases]
Long QT syndrome (H00720)

[Functional classification]
KEGG Orthology (KO) > Brite Hierarchies > Protein families: signaling and cellular processes > Cytoskeleton proteins
Cytoskeleton proteins > Eukaryotic cytoskeleton proteins > Intermediate filaments > Intermediate filament-binding proteins

[Genes in model organisms]
Homo sapiens (human): ANK2
Mus musculus (house mouse): Ank2
Drosophila melanogaster (fruit fly): Ank, Ank2
Caenorhabditis elegans (nematode): unc-44
Rattus norvegicus (rat): Ank2

[Cross-references]
TC: 8.A.28.1.1

[References]
Mohler PJ et al. Ankyrin-B mutation causes type 4 long-QT cardiac arrhythmia and sudden cardiac death. Nature 421:634-9 (2003) doi:10.1038/nature01335
